PPIB: innate immunity interactions
Curated in InnateDB. Organism: Homo sapiens.

BMI1 physically associates with PPIB (physical association). coimmunoprecipitation, epithelial cell, prostate gland, PMID 24457600
EEB physically associates with PPIB (physical association). anti bait coimmunoprecipitation, epithelial cell, prostate gland, PMID 24457600
SUZ12 physically associates with PPIB (physical association). anti bait coimmunoprecipitation, epithelial cell, prostate gland, PMID 24457600